L-histidine degradation into L-glutamate in Pseudomonas fluorescens (strain ATCC BAA-477 / NRRL B-23932 / Pf-5)

Class: Amino-acid degradation

Sub-pathway: N-formimidoyl-L-glutamate from L-histidine
Step 3 of 3: Imidazolonepropionase, gene hutI (PFL_0409), UniProt Q4KJN0, EC 3.5.2.7
  4-imidazolone-5-propanoate + H2O = N-formimidoyl-L-glutamate [RHEA:23660]
  Cofactors: Zn(2+), Fe(3+)
  Location: Cytoplasm
  Evidence for the pathway: by sequence model

Sub-pathway: L-glutamate from N-formimidoyl-L-glutamate (hydrolase route)
Step 1 of 1: Formimidoylglutamase, gene PFL_0349, UniProt Q4KJT9, EC 3.5.3.8
  N-formimidoyl-L-glutamate + H2O = formamide + L-glutamate [RHEA:22492]
  Cofactors: Mn(2+)
  Evidence for the pathway: by sequence model
